# Acriflavine resistance protein E (acrE, b3265, UniProt P24180); also called Protein envC

Organism: Escherichia coli K-12 MG1655
Location: Cell inner membrane; Lipid-anchor (Potential)
General function: Involved in transmembrane transport
Specific function: May affect specific membrane functions, such as septum formation during cell division, and cell membrane permeability

## Metabolites
Hydrogen ion; Indole

## Gene Ontology
Component: cell part; membrane
Function: protein transporter activity; substrate-specific transporter activity; transporter activity
Process: establishment of localization; protein secretion; protein transport; transport

## References
PMID 9278503, PMID 16738553, PMID 1720861